# Methylphenidate (USAN/INN)
KEGG drug D04999
Also called: Daytrana (TN)

Properties:
Formula: C14H19NO2
Exact mass: 233.1416
Mol weight: 233.31

Efficacy:
Stimulant (central)

Diseases:
Attention deficit hyperactivity disorder

Targets:
SLC6A3 (DAT1)
SLC6A2 (NAT1)

Pathways of the targets:
Synaptic vesicle cycle (hsa04721)
Dopaminergic synapse (hsa04728)

Classification:
Anatomical Therapeutic Chemical (ATC) classification > N NERVOUS SYSTEM > N06 PSYCHOANALEPTICS > N06B PSYCHOSTIMULANTS, AGENTS USED FOR ADHD AND NOOTROPICS > N06BA Centrally acting sympathomimetics > N06BA04 Methylphenidate
USP drug classification > Central Nervous System Agents > Attention Deficit Hyperactivity Disorder Agents, Non-amphetamines > Methylphenidate
Target-based classification of drugs > Transporters > Solute carrier family > SLC6 > SLC6A2 (NAT1)
Target-based classification of drugs > Transporters > Solute carrier family > SLC6 > SLC6A3 (DAT1)
Narcotics and psychotropics in Japan [br08308.html] > Psychotropics by Control Act Article 2 Table 31 (10 substances)

Comment:
piperidine derivative
Same as: C07196
ATC code: N06BA04
Chemical structure group: DG00969
Product (DG00969): D04999<US> D01296<JP/US>

Cross-references:
CAS: 113-45-1
PubChem: 47206727
ChEBI: 6887
LigandBox: D04999
J-GLOBAL: J5.133K
